One subsystem of Kim2021 - Development of a Genome-Scale Metabolic Model and Phenome Analysis of the Probiotic Escherichia coli Strain Nissle 1917 (BioModels BIOMD0000001062), a genome-scale metabolic model of Escherichia coli: 13 reactions and 13 genes.
The model assigns no subsystems; reactions are grouped by the KEGG pathway of their KEGG reaction, so a group may be only a fragment of its pathway.

1. 3,4-Dihydroxy-2-butanone-4-phosphate synthase, EC 4.1.99.12
   D-Ribulose 5-phosphate -> 3,4-dihydroxy-2-butanone 4-phosphate + Formate + H+  (cytosol)
   Genes: ribB [ECOLIN_RS17585]

2. Riboflavin synthase, EC 2.5.1.9, 2.5.1.78
   4-(1-D-Ribitylamino)-5-aminouracil + 3,4-dihydroxy-2-butanone 4-phosphate -> 6,7-Dimethyl-8-(1-D-ribityl)lumazine + 2 H2O + Phosphate  (cytosol)
   Genes: ribE [ECOLIN_RS02510]

3. Riboflavin synthase, EC 2.5.1.9
   2 6,7-Dimethyl-8-(1-D-ribityl)lumazine -> 4-(1-D-Ribitylamino)-5-aminouracil + Riboflavin  (cytosol)
   Genes: ribC [ECOLIN_RS09265]

4. Riboflavin kinase, EC 2.7.1.26
   Riboflavin + ATP -> FMN + ADP + H+  (cytosol)
   Genes: ribF [ECOLIN_RS00125]

5. Acid phosphatase (FMN), EC 3.1.3.102, 3.1.3.2
   FMN + H2O -> Phosphate + Riboflavin  (cytosol)
   Genes: yigB [ECOLIN_RS21880] or cof [ECOLIN_RS02670] or ybjI [ECOLIN_RS04485]

6. FMN adenylyltransferase, EC 2.7.7.2
   ATP + FMN + H+ -> FAD + Diphosphate  (cytosol)
   Genes: ribF [ECOLIN_RS00125]

7. FMN reductase, EC 1.5.1.38, 1.5.1.39, 1.5.1.-
   FMN + H+ + NADPH -> Reduced FMN + NADP+  (cytosol)
   Genes: fre [ECOLIN_RS22160] or ssuE [ECOLIN_RS04960] or (cysJ [ECOLIN_RS15410] and cysI [ECOLIN_RS15405])

8. FMN reductase, EC 1.5.1.41, 1.5.1.42, 1.5.1.36, 1.5.1.39, 1.5.1.-
   FMN + H+ + NADH -> Reduced FMN + NAD+  (cytosol)
   Genes: ssuE [ECOLIN_RS04960] or fre [ECOLIN_RS22160]

9. GTP cyclohydrolase II (25drapp), EC 3.5.4.25
   GTP + 3 H2O -> 2,5-Diamino-6-(ribosylamino)-4-(3H)-pyrimidinone 5'-phosphate + Formate + 2 H+ + Diphosphate  (cytosol)
   Genes: ribA [ECOLIN_RS07710]

10. Diaminohydroxyphosphoribosylaminopryrimidine deaminase (25drapp), EC 3.5.4.26
   2,5-Diamino-6-(ribosylamino)-4-(3H)-pyrimidinone 5'-phosphate + H2O + H+ -> 5-Amino-6-(5'-phosphoribosylamino)uracil + Ammonium  (cytosol)
   Genes: ribD [ECOLIN_RS02505]

11. 5-amino-6-(5-phosphoribosylamino)uracil reductase, EC 1.1.1.193
   5-Amino-6-(5'-phosphoribosylamino)uracil + H+ + NADPH -> 5-Amino-6-(5'-phosphoribitylamino)uracil + NADP+  (cytosol)
   Genes: ribD [ECOLIN_RS02505]

12. Pyrimidine phosphatase, EC 3.1.3.104, 3.1.3.-
   5-Amino-6-(5'-phosphoribitylamino)uracil + H2O -> 4-(1-D-Ribitylamino)-5-aminouracil + Phosphate  (cytosol)
   Genes: ybjI [ECOLIN_RS04485] or yigB [ECOLIN_RS21880]

13. FAD reductase, EC 1.5.1.45, 1.5.1.30
   FAD + H+ + NADPH -> FADH2 + NADP+  (cytosol)
   Genes: cysJ [ECOLIN_RS15410] and cysI [ECOLIN_RS15405]

Subsystem: Riboflavin metabolism